HIF Transcription Factors, Inflammation, and Immunity
HIF Transcription Factors, Inflammation, and Immunity. Asis Palazon, et al. Immunity. ;41(4):518-528. PMC4346319, F2

(A) Inflammation. HIF-1α and NF-κB crosstalk regulates essential inflammatory functions in myeloid cells. HIF-1α increases macrophage aggregation, invasion, and motility and drives the expression of proinflammatory cytokines. HIF-1α also increases neutrophil survival by inhibiting apoptosis and triggers NF-κB-dependent neutrophilic inflammation. (B) Infection. HIF-1α increases intracellular bacterial killing by macrophages and also promotes granule protease production and release of nitric oxide (NO) and TNF-α, which in turn further contribute in antimicrobial control. (C) Cancer. As a result of hypoxia, HIF-1α is stabilized in cancer cells, increasing the production of chemotactic factors like CCL5, CXCL12, VEGF, endothelins ET-1 and ET-2, and semaphorin3A (Sema3A), which result in myeloid cell recruitment to the tumor. Once located in 31 hypoxic regions, tumor-associated macrophages stabilize HIF-1α, which contributes to tumor-promoting inflammation, angiogenesis, and impaired lymphocyte function. (D) Metabolism. HIF-1α in myeloid cells increases the transcription of key glycolytic enzymes, resulting on increased glucose uptake and glycolytic rate. Importantly, pyruvate entry in the citric acid cycle (TCA) is inhibited and converted to lactate, which is released to the extracellular compartment. This metabolic adaptation results in a decreased O2 consumption by limiting the rate of oxidative phosphorylation (OXPHOS). M1 and M2 polarized macrophages show different metabolic pathway preferences: whereas M1 rely on glycolysis as energy source, M2 have steady OXPHOS metabolism.

Candidate Homo sapiens genes, from OCR of the figure and alias matching: IL6, SEMA3A, PDK1, IFNG, NOS2
